Reaction catalysed:
- (2R)-2,3-dihydroxy-3-methylbutanoate + NAD(+) = (2S)-2-acetolactate + NADH + H(+)
Rhea reactions: (2R)-2,3-dihydroxy-3-methylbutanoate + NAD(+) = (2S)-2-acetolactate + NADH + H(+) (RHEA:30627)
Cofactors recorded on its proteins: Mg(2+) (3)
Pathways recorded on its proteins:
- Amino-acid biosynthesis; L-isoleucine biosynthesis; L-isoleucine from 2-oxobutanoate (3)
- Amino-acid biosynthesis; L-valine biosynthesis; L-valine from pyruvate (3)

Swiss-Prot proteins (3 in 3 organisms):
- Desulfosudis oleivorans (strain DSM 6200 / JCM 39069 / Hxd3) (Desulfococcus oleovorans): Dole_2039 (A8ZTR0)
- Thermacetogenium phaeum (strain ATCC BAA-254 / DSM 26808 / PB): ilvC (K4LVZ1)
- Uncultured archaeon GZfos26G2: ilvC (Q64BR7)

This is EC 1.1.1.382, ketol-acid reductoisomerase (NAD(+)).
Class: Oxidoreductases (EC 1.-.-.-) > Acting on the CH-OH group of donors (EC 1.1.-.-) > With NAD(+) or NADP(+) as acceptor (EC 1.1.1.-)
Comments:
- The enzyme, characterized from the bacteria Thermacetogenium phaeum and Desulfococcus oleovorans and from the archaeon Archaeoglobus fulgidus, is specific for NADH (cf. EC 1.1.1.86 and EC 1.1.1.383).
